Pre-tRNA-3-prime-half-molecules (cpd27911) in ModelSEED biochemistry

formula C5H8O7PR2, charge -1; SMILES *OP(=O)([O-])O[C@H]1[C@@H](O)[C@H](*)O[C@@H]1CO

Synonyms: a 3'-half-tRNA molecule with a 5'-OH end

MetaCyc Pre-tRNA-3-prime-half-molecules

Formed in:
- CPD0-2350 <=> Pre-tRNA-3-prime-half-molecules + Pre-tRNA-5-prime-half-molecules + tRNA-Introns (rxn17847, EC 3.1.27.9, 4.6.1.16)
Consumed in:
- ATP + Pre-tRNA-3-prime-half-molecules + Pre-tRNA-5-prime-half-molecules <=> PPi + AMP + 2-phospho-ligated-tRNA (rxn22366, EC 6.5.1.-)
- 2 Pre-tRNA-3-prime-half-molecules <=> ligated-tRNAs (rxn26094, EC 6.5.1.-)
- H2O + 2 ATP + Pre-tRNA-3-prime-half-molecules + Pre-tRNA-5-prime-half-molecules <=> ADP + PPi + AMP + 2 H+ + 2-phospho-ligated-tRNA (rxn41314, EC 6.5.1.M3)
- ATP + Pre-tRNA-3-prime-half-molecules <=> ADP + H+ + p-his-tRNAS (rxn42393)
- Pre-tRNA-3-prime-half-molecules + Pre-tRNA-5-prime-half-molecules <=> ligated-tRNAs-with-2prime-5prime-linkage (rxn43565, EC 6.5.1.-)
- H2O + GTP + Pre-tRNA-3-prime-half-molecules + Pre-tRNA-5-prime-half-molecules <=> PPi + H+ + GMP + CPD0-2350 (rxn45940)